Reaction: N(6),N(6),N(6)-trimethyl-L-lysyl(36)-[histone H3] (MNXM1091098) + 2 2-oxoglutarate (MNXM1368744) + 2 O2 (MNXM735438) = N(6)-methyl-L-lysyl(36)-[histone H3] (MNXM1091315) + 2 formaldehyde (MNXM1364673) + 2 CO2 (MNXM13) + 2 succinate (MNXM25)
Not balanced or not checked.
Compounds:
- N(6),N(6),N(6)-trimethyl-L-lysyl(36)-[histone H3] (MNXM1091098; rheaG:15536)
- 2-oxoglutarate (MNXM1368744; chebi:16810), C5H4O5, charge -2, SMILES O=C([O-])CCC(=O)C(=O)[O-]
- O2 (MNXM735438; chebi:15379), O2, charge 0, SMILES O=O
- N(6)-methyl-L-lysyl(36)-[histone H3] (MNXM1091315; rheaG:9786)
- formaldehyde (MNXM1364673; chebi:16842), CH2O, charge 0, SMILES [H]C([H])=O
- CO2 (MNXM13; chebi:16526), CO2, charge 0, SMILES O=C=O
- succinate (MNXM25; chebi:30031), C4H4O4, charge -2, SMILES O=C([O-])CCC(=O)[O-]

The same reaction in each source database:
- Rhea: N(6),N(6),N(6)-trimethyl-L-lysyl(36)-[histone H3] + 2 2-oxoglutarate + 2 O2 = N(6)-methyl-L-lysyl(36)-[histone H3] + 2 formaldehyde + 2 succinate + 2 CO2

Names: [histone H3]-trimethyl-L-lysine(36) demethylase
EC numbers: 1.14.11.69 ([histone H3]-trimethyl-L-lysine(36) demethylase)
Source identifiers: Rhea 60236
MetaNetX MNXR171465
